Relations of Homo sapiens SEPHS1P1 in Comparative Toxicogenomics Database, through Pathway Commons

SEPHS1P1 is affected by benzo[a]pyrene [PMID 27901495].